# microtubule-associated protein, RP/EB family
KEGG ortholog K10436
Symbol: MAPRE

Diseases
Congenital symmetric circumferential skin creases (H01579)

Functional classification
KEGG Orthology (KO) > Brite Hierarchies > Protein families: genetic information processing > Chromosome and associated proteins
KEGG Orthology (KO) > Brite Hierarchies > Protein families: signaling and cellular processes > Cytoskeleton proteins
Chromosome and associated proteins > Eukaryotic type > Centrosome formation proteins > Microtubules and associated factors > Microtubule-associated proteins
Cytoskeleton proteins > Eukaryotic cytoskeleton proteins > Microtubules > Tubulin-binding proteins > EB / APC

Genes in model organisms
Homo sapiens (human): MAPRE2, MAPRE1, MAPRE3
Mus musculus (house mouse): Mapre3, Mapre1, Mapre2
Drosophila melanogaster (fruit fly): CG15306, CG18190, Mst27D, CG32371, Eb1
Caenorhabditis elegans (nematode): ebp-2, ebp-1, ebp-3
Saccharomyces cerevisiae (budding yeast): BIM1
Arabidopsis thaliana (thale cress): EB1a, EB1B, EB1C
Rattus norvegicus (rat): Mapre1, Mapre3, Mapre2
Danio rerio (zebrafish): mapre1a, mapre1b, mapre3b, mapre2, mapre3a
Schizosaccharomyces pombe (fission yeast): mal3
Oryza sativa japonica (Japanese rice): 4337174, 4349023

References
Askham JM et al. Evidence that an interaction between EB1 and p150(Glued) is required for the formation and maintenance of a radial microtubule array anchored at the centrosome. Mol Biol Cell 13:3627-45 (2002) doi:10.1091/mbc.E02-01-0061
